# SOD2 (superoxide dismutase 2)

Organism: Homo sapiens
Source: OmniPath curated transcription factor targets

Targets, with the resources that list them (1):
- FOXA2 (forkhead box A2): KEGG
